6-O-alpha-D-galactopyranosyl-D-gluconic acid (cpd24454) in ModelSEED biochemistry

formula C12H21O12, charge -1, mass 358.0; SMILES O=C([O-])[C@H](O)[C@@H](O)[C@H](O)[C@H](O)CO[C@H]1O[C@H](CO)[C@H](O)[C@H](O)[C@H]1O; InChIKey MUUBPEHTAPZMCA-RQPDCMAESA-M

Synonyms: melibionate; melibionic acid

MetaCyc CPD-3801

Formed in:
- H2O [inside] + ATP [inside] + 6-O-alpha-D-galactopyranosyl-D-gluconic acid [outside] => ADP [inside] + Phosphate [inside] + H+ [inside] + 6-O-alpha-D-galactopyranosyl-D-gluconic acid [inside] (rxn18557, EC 3.6.3.18)
- 6-O-alpha-D-galactopyranosyl-D-gluconic acid [outside] <=> 6-O-alpha-D-galactopyranosyl-D-gluconic acid [inside] (rxn29418)
- H+ [outside] + 6-O-alpha-D-galactopyranosyl-D-gluconic acid [outside] <=> H+ [inside] + 6-O-alpha-D-galactopyranosyl-D-gluconic acid [inside] (rxn29587)
Consumed in:
- H2O + 6-O-alpha-D-galactopyranosyl-D-gluconic acid <=> GLCN + alpha-D-Galactose (rxn44819)